HNRNPC: innate immunity interactions
Curated in InnateDB. Organism: Homo sapiens.

- Complex of 37 interactors (physical association). anti tag coimmunoprecipitation, epithelial cell, embryonic kidney cell line, PMID 21903422
- EED interacts with HNRNPC (physical association). anti bait coimmunoprecipitation, epithelial cell, prostate gland, PMID 24457600; affinity chromatography technology, PMID 24457600
- HNRNPC interacts with CSF2 (physical association; CSF2 rna). anti bait coimmunoprecipitation, eosinophilic myeloblast, peripheral blood, PMID 16273101
- HNRNPC interacts with XIAP (translational regulation). affinity chromatography technology, PMID 17287399; nucleic acid uv cross-linking assay, PMID 12482981; coimmunoprecipitation, kidney cell line, PMID 12482981
- HNRNPC interacts with YWHAE (physical association). anti tag coimmunoprecipitation, epithelial cell, embryonic kidney cell line, PMID 20462248; affinity chromatography technology, PMID 20462248
- HNRNPC physically associates with HNRNPC (physical association). pull down, T cell, embryonic kidney cell line, PMID 16189514; affinity chromatography technology, PMID 16189514; two hybrid, PMID 22365833; two hybrid, PMID 21516116
- RNF2 interacts with HNRNPC (physical association). anti bait coimmunoprecipitation, epithelial cell, prostate gland, PMID 24457600; affinity chromatography technology, PMID 24457600